The Escherichia coli Mu Phage Portal Protein 9 (PPP9) Family (TC 1.W.9)
============================================================

Transporter Classification Database family. Class 1: Channels/Pores; subclass 1.W: . Superfamily: Phage Portal Protein (PPP) Superfamily. 20 transport systems.

1.W.9.1.1  Vortex phage mu portal protein of 512 aas
  Example: PPP of E. coli phage Mu
  Protein: H (Q9T1W5) - Portal protein - Escherichia phage Mu (Bacteriophage Mu) - 1 TMS - Virion

1.W.9.1.2  The DUF935 family protein (phage portal protein) of 487 aas
  Example: Meiothermus phage MMP7 [DUF935 protein of]
  Substrates: deoxyribonucleic acid
  Protein: AZF88291.1 - DUF935 family protein - Meiothermus phage MMP7

1.W.9.1.3  Uncharacterized protein of 401 aas
  Example: UP of Spirochaetia bacterium
  Protein: HCL55457.1 - TPA: hypothetical protein DHW82_00390 - Spirochaetia bacterium

1.W.9.1.4  DUF935 family protein of 1036 aa
  Example: DUF935 putative portal protein of Hymenobacter nivis
  Protein: WP_109651723.1 - DUF935 family protein - Hymenobacter nivis

1.W.9.1.5  DUF935 family protein of 467 aa
  Example: DUF935 protein of Sulfurospirillum cavolei
  Protein: WP_060826166.1 - DUF935 family protein - Sulfurospirillum cavolei

1.W.9.1.6  DUF935 protein of 509 aas
  Example: DUF935 protein of Puniceicoccaceae bacterium
  Protein: TVP80452.1 - DUF935 family protein - Puniceicoccaceae bacterium

1.W.9.1.7  DUF935 protein of 416 aas
  Example: DUF935 protein of Treponema phagedenis
  Protein: WP_148878533.1 - DUF935 family protein - Treponema phagedenis

1.W.9.1.8  DUF935 protein of 617 aas
  Example: DUF935 protein of Desulfurellales bacterium
  Protein: TXH42089.1 - DUF935 family protein - Desulfurellales bacterium - 1 TMS

1.W.9.1.9  DUF935 famiy protein of 557 aas
  Example: DUF935 protein of Candidatus Atribacteria bacterium
  Protein: RXG66789.1 - DUF935 family protein - Candidatus Atribacteria bacterium 1244-E10-H5-B2

1.W.9.1.10  Uncharacterized structural protein of 498 aas
  Example: UP of Curvibacter phage P26059A
  Protein: ASJ79155.1 - structural protein - Curvibacter phage P26059A

1.W.9.1.11  Portal protein of 472 aa
  Example: PP of Arthrobacter phage KBurrousTX
  Protein: AYD81498.1 - portal protein - Arthrobacter phage KBurrousTX

1.W.9.1.12  DUF935 protein of 452 aas
  Example: DUF935 protein of Planctomycetes bacterium Pla85_3_4
  Protein: WP_145056293.1 - DUF935 family protein - Planctomycetes bacterium Pla85_3_4

1.W.9.1.13  Portal protein of 448 aas. The structure is known (PDB entries 4ZJN and 5NGD)
  Example: PPP of Thermus virus P74-26
  Substrates: deoxyribonucleic acid
  Protein: A7XXR3 - Portal protein - Thermus virus P74-26 - 1 TMS
  Structures: 4ZJN, 5NGD

1.W.9.1.14  DUF935 family protein of 584 aas. This protein shows significant sequence similarity to members of 1.W.5, 1.W.7 as well as other members of 1.W.9.
  Example: DUF935 protein of Sandaracinus amylolyticus
  Protein: WP_053235977.1 - DUF935 family protein - Sandaracinus amylolyticus

1.W.9.1.15  DUF935 family protein of 429 aa
  Example: DUF935 family protein of Campylobacter corcagiensis
  Protein: WP_025803616.1 - DUF935 family protein - Campylobacter corcagiensis

1.W.9.1.16  DUF935 family protein of 731 aas. This protein shows sequence similarity with TC#s 1.W.9.3.1 and 4.1.
  Example: DUF935 protein of Candidatus Atribacteria bacterium
  Protein: RXG66789.1 - DUF935 family protein - Candidatus Atribacteria bacterium 1244-E10-H5-B2

1.W.9.2.1  Uncharacterized protein of 408 aas
  Example: UP of Chloroflexi bacterium
  Protein: RLD10056.1 - hypothetical protein DRI56_03270 - Chloroflexi bacterium

1.W.9.2.2  Uncharacterized protein of 433 aas
  Example: UP of Bryobacterales bacterium, Solibacterales bacterium (sediment metagenome)
  Protein: HBY62778.1 - TPA: hypothetical protein DEH78_23385, partial - Bryobacterales bacterium

1.W.9.3.1  Portal protein of 589 aas
  Example: PP of Gordonia phage RobinSparkles
  Protein: AXH46464.1 - portal protein - Gordonia phage RobinSparkles

1.W.9.4.1  Uncharacterized protein of 340 aas
  Example: UP of Candidatus Rokubacteria bacterium (groundwater metagenome)
  Protein: HAM56808.1 - TPA: hypothetical protein DCQ64_15965 - Candidatus Rokubacteria bacterium